Target: N+UBC
Organism: Homo sapiens
Identifier: complex of P0CG48_P59595

Regulation collected from pathway and interaction resources:
- ADRM1+PSMA1+PSMA2+PSMA3+PSMA4+PSMA5+PSMA6+PSMA7+PSMB1+PSMB2+PSMB3+PSMB4+PSMB5+PSMB6+PSMB7+PSMC1+PSMC2+PSMC3+PSMC4+PSMC5+PSMC6+PSMD1+PSMD11+PSMD12+PSMD13+PSMD14+PSMD2+PSMD3+PSMD4+PSMD6+PSMD7+PSMD8+SEM1 complex inhibits N+UBC [SIGNOR; PMID 15571818]